Pathway figure: Pathophysiological roles of peroxynitrite in circulatory shock
Paper: Pathophysiological roles of peroxynitrite in circulatory shock. Csaba Szabó, et al. Shock. ;34(0 1):4-14. PMC4226740, F1

Caption: Nitric oxide (NO) by activating soluble guanylate cyclase (sGC)-cyclic guanosine-3′,5′-monophosphate (cGMP) signal transduction pathway mediates various physiological/beneficial effects including vasodilation, inhibition of platelet aggregation, anti-inflammatory, anti-remodeling and anti-apoptotic effects. In circulatory shock nitric oxide and superoxide (·O2−) react to form peroxynitrite (ONOO−), which induces cell damage via lipid peroxidation, inactivation of enzymes and other proteins by oxidation and nitration and activation of stress signaling, matrix metalloproteinases (MMPs). Mitochondrial enzymes are particularly vulnerable to attacks by peroxynitrite, leading to reduced ATP formation and induction of mitochondrial permeability transition by opening of the permeability transition pore (PTP), which dissipates the mitochondrial membrane potential (ΔΨ). These events result in cessation of electron transport and ATP formation, mitochondrial swelling and permeabilization of the outer mitochondrial membrane, allowing the efflux of several pro-apoptotic molecules, including cytochrome c and apoptosis-inducing factor (AIF). In turn, cytochrome c and AIF activate a series of downstream effectors, which mediate caspase dependent and independent apoptotic death pathways. In addition to its damaging effects on mitochondria, peroxynitrite, in concert with other oxidants, causes oxidative injury to DNA, resulting in DNA strand breakage which in turn activate the nuclear enzyme poly(ADP-ribose) polymerase (PARP-1). Activated PARP-1 consumes NAD+ to build-up poly(ADP-ribose) polymers (PAR) which are then metabolized by the activity of poly(ADP-ribose) glycohydrolase (PARG). Peroxynitrite, at least in part via overactivated PARP-1, may also facilitate the expression of a variety of inflammatory genes leading to increased inflammation and associated tissue injury. (Reprinted from Am. J. Pathol 2008, 173:2–13 (), with permission from the American Society for Investigative Pathology).
